Fatty acid beta-oxidation in Cucumis sativus (Cucumber)

Class: Lipid metabolism

Member: Glyoxysomal fatty acid beta-oxidation multifunctional protein MFP-a, UniProt Q39659, EC 4.2.1.17, 5.1.2.3, 5.3.3.8, 1.1.1.35
  a (3S)-3-hydroxyacyl-CoA = a (2E)-enoyl-CoA + H2O [RHEA:16105] PMID:8051146
  a 4-saturated-(3S)-3-hydroxyacyl-CoA = a (3E)-enoyl-CoA + H2O [RHEA:20724] PMID:8051146
  a (3Z)-enoyl-CoA = a 4-saturated (2E)-enoyl-CoA [RHEA:45900] PMID:8051146
  a (3E)-enoyl-CoA = a 4-saturated (2E)-enoyl-CoA [RHEA:45228] PMID:8051146
  (3S)-3-hydroxybutanoyl-CoA = (3R)-3-hydroxybutanoyl-CoA [RHEA:21760] PMID:8051146
  a (3S)-3-hydroxyacyl-CoA + NAD(+) = a 3-oxoacyl-CoA + NADH + H(+) [RHEA:22432] PMID:8051146
  Location: Glyoxysome
